alpha-linolenoyl ethanolamide
Homo sapiens, Comparative Toxicogenomics Database, MeSH C000602094

Effects on cell and tissue processes:
- [[Cadmium Chloride results in increased abundance of Cadmium] which affects fatty acid metabolic process] which results in increased abundance of alpha-linolenoyl ethanolamide, in Adipocytes, Cells, Cultured (PMID 35301059)
- alpha-linolenoyl ethanolamide results in decreased leukocyte chemotaxis involved in inflammatory response, in Colon, Cell Line, Tumor (PMID 30102254)
- [alpha-linolenoyl ethanolamide results in decreased leukocyte chemotaxis involved in inflammatory response] which results in increased negative regulation of neutrophil chemotaxis, in Colon, Cell Line, Tumor (PMID 30102254)
- CNR2 gene mutant form inhibits the reaction [alpha-linolenoyl ethanolamide results in decreased leukocyte chemotaxis involved in inflammatory response], in Colon, Cell Line, Tumor (PMID 30102254)
- CNR2 gene mutant form inhibits the reaction [[alpha-linolenoyl ethanolamide results in decreased leukocyte chemotaxis involved in inflammatory response] which results in increased negative regulation of neutrophil chemotaxis], in Colon, Cell Line, Tumor (PMID 30102254)
- alpha-linolenoyl ethanolamide inhibits the reaction [8-hydroxy-11,12-epoxyeicosa-5,9,14-trienoic acid results in increased positive regulation of neutrophil migration], in Neutrophils (PMID 30102254)
